Organism: Campylobacter curvus (strain 525.92)

Sub-pathway: glycine from L-serine
Step 1 of 1: Serine hydroxymethyltransferase, gene glyA (Ccur92_04860), UniProt A7GX48, EC 2.1.2.1
  (6R)-5,10-methylene-5,6,7,8-tetrahydrofolate + glycine + H2O = (6S)-5,6,7,8-tetrahydrofolate + L-serine [RHEA:15481]
  Cofactors: pyridoxal 5'-phosphate
  Location: Cytoplasm
  Function: Catalyzes the reversible interconversion of serine and glycine with tetrahydrofolate (THF) serving as the one-carbon carrier. This reaction serves as the major source of one-carbon groups required for the biosynthesis of purines, thymidylate, methionine, and other important biomolecules. Also exhibits THF-independent aldolase activity toward beta-hydroxyamino acids, producing glycine and aldehydes, via a retro-aldol mechanism.
  Evidence for the pathway: by sequence model

Pathway: glycine biosynthesis (amino-acid biosynthesis) in Campylobacter curvus (strain 525.92).
